Piperacillin (USP)
KEGG drug D02251
Also called: Piperacillin hydrate (JP18)

## Properties
- Formula: C23H27N5O7S. H2O
- Exact mass: 535.1737
- Mol weight: 535.57

## Efficacy
- Antibacterial, Cell wall biosynthesis inhibitor

## Targets
- penicillin binding protein

## Pathways of the targets
- Peptidoglycan biosynthesis (ko00550)

## Class
- Antibacterial
- DG01710  beta-Lactam antibiotic
- DG01713  Penicillin skeleton group
- DG01480  Penicillin
- DG01780  Extended spectrum penicillin

## Classification
- Anatomical Therapeutic Chemical (ATC) classification > J ANTIINFECTIVES FOR SYSTEMIC USE > J01 ANTIBACTERIALS FOR SYSTEMIC USE > J01C BETA-LACTAM ANTIBACTERIALS, PENICILLINS > J01CA Penicillins with extended spectrum > J01CA12 Piperacillin
- Drug groups > Antibacterial > DG01710  beta-Lactam antibiotic > DG01713  Penicillin skeleton group > DG01480  Penicillin > DG00526  Piperacillin
- Drug groups > Antibacterial > DG01780  Extended spectrum penicillin > DG00526  Piperacillin
- Antimicrobials > Antibacterials > Cell wall biosynthesis inhibitor, beta-lactam > Extended spectrum penicillin
- Drugs listed in the Japanese Pharmacopoeia > Chemicals

## Comment
- ATC code: J01CA12
- Chemical structure group: DG00526
- Product (DG00526): D00466<JP>
- Product (mixture): D02505<JP/US>

## Cross-references
- CAS: 66258-76-2
- PubChem: 7849310
- LigandBox: D02251
